Possible Homo sapiens genes, matched automatically to the figure's text: CERS1, BAX, BNIP3, MTOR

Caption: Under most conditions, ceramide leads to lethal autophagy induction and cell death. Arsenic trioxide (As2O3) induces cytotoxic ceramide accumulation via de novo synthesis upregulation and inhibition of GluCer synthase activity, which stimulates Beclin1 expression, leading to lethal autophagy. Ceramide mediated autophagic cell death may be attributed to mitochondrial membrane potential reduction and death-inducing mitochondrial protein BNIP3 activation. Ceramide also induced c-Jun activation through JNK signaling, which transcriptionally upregulated Beclin-1 expression, leading to autophagic cell death. C18-pyridinium ceramide treatment or CerS1 activation induces lethal autophagy, independent of apoptosis, in which ceramide/LC3II interaction plays a key role to target autophagolysosomes to damaged mitochondria. Cannabinoid, which was known to induce ceramide accumulation, activated ER stress, leading to lethal autophagy induction via tribbles homolog 3 (TRB3) mediated mTOR inhibition. Amino acid deprivation also induces CAPPs (ceramide activated protein phosphatases), which have inhibitory effects on Akt/mTOR pathway, resulting in autophagy-mediated cell death. Melanoma differentiation associated gene-7(mda-7)/interleukin-24(IL-24) was shown to induce ER stress, which triggered ceramide-mediated lethal autophagy. Glycated collagen1 (GC1) exposure, which leads to ceramide accumulation and acid sphingomyelinase (ASMase) activation, induces autophagy mediated cellular senescence.
Paper: Autophagy Paradox and Ceramide. Wenhui Jiang, et al. Biochim Biophys Acta. ;1841(5):783-792. PMC3960371, F4
Pathway figure: Autophagy Paradox and Ceramide
